Histidine Metabolism in Escherichia coli BW2952
Subsystem of iBWG_1329, a genome-scale metabolic model of Escherichia coli BW2952. It holds 10 reactions and 9 genes.

reaction | equation | compartment | EC | gene rule | PMID
Phosphoribosylpyrophosphate synthetase | ATP + Alpha-D-Ribose 5-phosphate <=> AMP + H+ + 5-Phospho-alpha-D-ribose 1-diphosphate | cytosol | 2.7.6.1 | BWG_RS05720 | -
ATP phosphoribosyltransferase | ATP + 5-Phospho-alpha-D-ribose 1-diphosphate => Diphosphate + 1-(5-Phosphoribosyl)-ATP | cytosol | 2.4.2.17 | BWG_RS10015 | -
Phosphoribosyl-ATP pyrophosphatase | H2O + 1-(5-Phosphoribosyl)-ATP => H+ + Diphosphate + 1-(5-Phosphoribosyl)-AMP | cytosol | 3.6.1.31 | BWG_RS10050 | -
Phosphoribosyl-AMP cyclohydrolase | H2O + 1-(5-Phosphoribosyl)-AMP => 1-(5-Phosphoribosyl)-5-[(5-phosphoribosylamino)methylideneamino]imidazole-4-carboxamide | cytosol | 3.5.4.19 | BWG_RS10050 | -
1-(5-phosphoribosyl)-5-[(5-phosphoribosylamino)methylideneamino)imidazole-4-carboxamide isomerase | 1-(5-Phosphoribosyl)-5-[(5-phosphoribosylamino)methylideneamino]imidazole-4-carboxamide <=> 5-[(5-phospho-1-deoxyribulos-1-ylamino)methylideneamino]-1-(5-phosphoribosyl)imidazole-4-carboxamide | cytosol | 5.3.1.16 | BWG_RS10040 | -
Imidazole-glycerol-3-phosphate synthase | L-Glutamine + 5-[(5-phospho-1-deoxyribulos-1-ylamino)methylideneamino]-1-(5-phosphoribosyl)imidazole-4-carboxamide => 5-Amino-1-(5-Phospho-D-ribosyl)imidazole-4-carboxamide + D-erythro-1-(Imidazol-4-yl)glycerol 3-phosphate + L-Glutamate + H+ | cytosol | 4.1.3.-, 2.4.2.- | BWG_RS10035 and BWG_RS10045 | -
Imidazoleglycerol-phosphate dehydratase | D-erythro-1-(Imidazol-4-yl)glycerol 3-phosphate => H2O + 3-(Imidazol-4-yl)-2-oxopropyl phosphate | cytosol | 4.2.1.19 | BWG_RS10030 | -
Histidinol-phosphate transaminase | L-Glutamate + 3-(Imidazol-4-yl)-2-oxopropyl phosphate => 2-Oxoglutarate + L-Histidinol phosphate | cytosol | 2.6.1.9 | BWG_RS10025 | -
Histidinol-phosphatase | H2O + L-Histidinol phosphate => L-Histidinol + Phosphate | cytosol | 3.1.3.15 | BWG_RS10030 | -
Histidinol dehydrogenase | H2O + L-Histidinol + 2 Nicotinamide adenine dinucleotide => 3 H+ + L-Histidine + 2 Nicotinamide adenine dinucleotide - reduced | cytosol | 1.1.1.23 | BWG_RS10020 | -

Genes: BWG_RS10015, BWG_RS10030, BWG_RS10020, BWG_RS10035, BWG_RS10045, BWG_RS10025, BWG_RS10050, BWG_RS10040, BWG_RS05720